Curated chemical-gene interactions, Comparative Toxicogenomics Database
Organism: Caenorhabditis elegans

Effects on cell and tissue processes:
- [Rotenone affects organic acid metabolic process] which results in increased abundance of the compound, in Body Regions (PMID 33188857)

Compound: Pyruvic Acid (MeSH D019289)
